Organism: Homo sapiens

## Subunits
Eukaryotic translation initiation factor 3 subunit A (EIF3A, UniProt Q14152). Component of the eukaryotic translation initiation factor 3 (eIF-3) complex, which is required for several steps in the initiation of protein synthesis. The eIF-3 complex associates with the 40S ribosome and facilitates the recruitment of eIF-1, eIF-1A, eIF-2:GTP:methionyl-tRNAi and eIF-5 to form the 43S preinitiation complex (43S PIC). The eIF-3 complex stimulates mRNA recruitment to the 43S PIC and scanning of the mRNA for AUG recognition. The eIF-3 complex is also required for disassembly and recycling of post-termination ribosomal complexes and subsequently prevents premature joining of the 40S and 60S ribosomal subunits prior to initiation.
Eukaryotic translation initiation factor 3 subunit B (EIF3B, UniProt P55884). Component of the eukaryotic translation initiation factor 3 (eIF-3) complex, which is required for several steps in the initiation of protein synthesis. The eIF-3 complex associates with the 40S ribosome and facilitates the recruitment of eIF-1, eIF-1A, eIF-2:GTP:methionyl-tRNAi and eIF-5 to form the 43S pre-initiation complex (43S PIC). The eIF-3 complex stimulates mRNA recruitment to the 43S PIC and scanning of the mRNA for AUG recognition. The eIF-3 complex is also required for disassembly and recycling of post-termination ribosomal complexes and subsequently prevents premature joining of the 40S and 60S ribosomal subunits prior to initiation.
Eukaryotic translation initiation factor 3 subunit G (EIF3G, UniProt O75821). Component of the eukaryotic translation initiation factor 3 (eIF-3) complex, which is required for several steps in the initiation of protein synthesis. The eIF-3 complex associates with the 40S ribosome and facilitates the recruitment of eIF-1, eIF-1A, eIF-2:GTP:methionyl-tRNAi and eIF-5 to form the 43S preinitiation complex (43S PIC). The eIF-3 complex stimulates mRNA recruitment to the 43S PIC and scanning of the mRNA for AUG recognition. The eIF-3 complex is also required for disassembly and recycling of post-termination ribosomal complexes and subsequently prevents premature joining of the 40S and 60S ribosomal subunits prior to initiation. This subunit can bind 18S rRNA.
Eukaryotic translation initiation factor 3 subunit I (EIF3I, UniProt Q13347). Component of the eukaryotic translation initiation factor 3 (eIF-3) complex, which is required for several steps in the initiation of protein synthesis. The eIF-3 complex associates with the 40S ribosome and facilitates the recruitment of eIF-1, eIF-1A, eIF-2:GTP:methionyl-tRNAi and eIF-5 to form the 43S preinitiation complex (43S PIC). The eIF-3 complex stimulates mRNA recruitment to the 43S PIC and scanning of the mRNA for AUG recognition. The eIF-3 complex is also required for disassembly and recycling of post-termination ribosomal complexes and subsequently prevents premature joining of the 40S and 60S ribosomal subunits prior to initiation.
Eukaryotic translation initiation factor 3 subunit J (EIF3J, UniProt O75822). Component of the eukaryotic translation initiation factor 3 (eIF-3) complex, which is required for several steps in the initiation of protein synthesis. The eIF-3 complex associates with the 40S ribosome and facilitates the recruitment of eIF-1, eIF-1A, eIF-2:GTP:methionyl-tRNAi and eIF-5 to form the 43S preinitiation complex (43S PIC). The eIF-3 complex stimulates mRNA recruitment to the 43S PIC and scanning of the mRNA for AUG recognition. The eIF-3 complex is also required for disassembly and recycling of post-termination ribosomal complexes and subsequently prevents premature joining of the 40S and 60S ribosomal subunits prior to initiation. This subunit binds directly within the mRNA entry channel of the 40S ribosome to the aminoacyl (A) site. It may regulate the interaction between the 43S PIC and mRNA.

Enzyme or complex: EIF3 complex (EIF3A, EIF3B, EIF3G, EIF3I, EIF3J)